MNXR166011: sphingomyelin phosphodiesterase

Reaction: an N-acylsphing-4-enine + phosphocholine = a sphingomyelin + H2O
Not balanced or not checked.
Compounds:
- an N-acylsphing-4-enine (MNXM1364138; chebi:52639), C19H36NO3*, charge 0, SMILES [*]C(=O)N[C@@H](CO)[C@H](O)/C=C/CCCCCCCCCCCCC
- phosphocholine (MNXM229; chebi:295975), C5H13NO4P, charge -1, SMILES C[N+](C)(C)CCOP(=O)([O-])[O-]
- a sphingomyelin (MNXM1364429; chebi:17636), C24H48N2O6P*, charge 0, SMILES [*]C(=O)N[C@@H](COP(=O)([O-])OCC[N+](C)(C)C)[C@H](O)/C=C/CCCCCCCCCCCCC
- H2O (WATER; mnx:WATER), H2O, charge 0, SMILES [H]O[H]
EC numbers: 3.1.4.12 (sphingomyelin phosphodiesterase)

The same reaction in each source database:
- Rhea 19253: a sphingomyelin + H2O = phosphocholine + an N-acylsphing-4-enine + H(+)
